FAM66B (Homo sapiens): relations recorded in Comparative Toxicogenomics Database

FAM66B is affected by aflatoxin B1 [PMID 30157460]; benzo[a]pyrene [PMID 27901495].